Ahi1 (MGI:MGI:87971)
Organism: Mus musculus
Type: Gene Ontology causal activity model

Annotated activities:
- Ahi1 acts causally upstream of or within vesicle-mediated transport (occurs in inner medullary collecting duct) [PMID 19625297]
- Ahi1 acts causally upstream of or within protein localization to organelle [PMID 19625297]
- Ahi1 acts causally upstream of or within positive regulation of gene expression (input Gnat1) [PMID 20592197]
- Ahi1 acts causally upstream of or within non-motile cilium assembly (occurs in inner medullary collecting duct) [PMID 19625297]
- Ahi1 acts causally upstream of or within positive regulation of gene expression (input Rom1) [PMID 20592197]
- Ahi1 acts causally upstream of or within retina development in camera-type eye [PMID 20592197]
- Ahi1 acts causally upstream of or within vesicle-mediated transport (occurs in photoreceptor cell) [PMID 20592197]
- Ahi1 acts causally upstream of or within positive regulation of gene expression (input Rab8a) [PMID 20592197]
- Ahi1 acts causally upstream of or within cilium assembly (occurs in photoreceptor cell) [PMID 20592197]
- Ahi1 acts causally upstream of or within photoreceptor cell outer segment organization (occurs in photoreceptor cell) [PMID 20592197]
- Ahi1 has protein binding; input Tctn1 [PMID 22179047]
- Ahi1 has protein binding; input B9d2 [PMID 22179047]
- Ahi1 has protein binding; input Tmem231 [PMID 22179047]
- Ahi1 has protein binding; input B9d1 [PMID 22179047]
- Ahi1 has protein binding; input Tmem17 [PMID 22179047]
- Ahi1 has protein binding; input Kctd10 [PMID 22179047]
- Ahi1 has protein binding; input Cc2d2a [PMID 22179047]
- Ahi1 has protein binding; input Tctn2 [PMID 22179047]
- Ahi1 has protein binding; input Mks1 [PMID 22179047]
Other statements:
- Ahi1 (located in centriole (part of inner medullary collecting duct)) [PMID 19625297]
- Ahi1 (located in centriole (part of spermatogonium)) [PMID 19625297]
- Ahi1 (located in ciliary basal body (part of inner medullary collecting duct)) [PMID 19625297]
- Ahi1 (located in ciliary basal body (part of inner medullary collecting duct)) [PMID 19718039]
- Ahi1 (located in non-motile cilium (part of inner medullary collecting duct)) [PMID 19625297]
- Ahi1 (located in non-motile cilium (part of inner medullary collecting duct)) [PMID 19718039]
- Ahi1 (located in photoreceptor outer segment (part of photoreceptor cell)) [PMID 20592197]
- Ahi1 (part of MKS complex) [PMID 22179047]